RRP8: innate immunity interactions
Curated in InnateDB. Organism: Homo sapiens.

- RNF2 interacts with RRP8 (physical association). coimmunoprecipitation, epithelial cell, prostate gland, PMID 24457600; affinity chromatography technology, PMID 24457600